Organism: Homo sapiens
Source: CancerGeneCensus, chr band

Members (3):
CASP9, PRDM2, SPEN

Category: 1p36.21